Pathway figure: FSH-Induced Nuclear Exclusion of FOXO1 Mediated by PI3K/Akt Signaling Pathway in Granulosa Cells Is Associated with Follicle Selection and Growth of the Hen Ovary
Paper: FSH-Induced Nuclear Exclusion of FOXO1 Mediated by PI3K/Akt Signaling Pathway in Granulosa Cells Is Associated with Follicle Selection and Growth of the Hen Ovary. Chunchi Yan, et al. Cells. 2025 Dec;14(23). PMC12691273, F7

Caption: Schema illustrating the mechanism of regulation of chicken ovarian functions by FSH-induced nuclear exclusion of FOXO1 via the PI3K/Akt signaling pathway in granulosa cells
